Pathway figure: Research progress of periostin and osteoporosis
Paper: Research progress of periostin and osteoporosis. Chuyue Yuan, et al. Front Endocrinol (Lausanne). 2024;15(NA). PMC10938139, F1
Possible Homo sapiens genes, matched automatically to the figure's text: MSC, LRP5, LRP6, CAT, CAV3, BMP1

Caption: Periostin and bone metabolism-signaling pathways
